EC 1.1.1.1: alcohol dehydrogenase (BRENDA) (part 26 of 39)

kcat (continued):
- 5.83 s-1 for 2-Buten-1-ol (isoenzyme ADH-2, pH 10.0); Rattus norvegicus [Julia 1987]
- 5.9 s-1 for cyclohexanone; Equus caballus [Ryzewski 1977]
- 50 s-1 for NAD+ (mutant enzyme N249Y, at 65°C, in the presence of benzyl alcohol); Saccharolobus solfataricus [Giordano 1999]
- 50.1 s-1 for ethyl benzoylformate (65°C); Thermus thermophilus [Pennacchio 2008]
- 50.1 s-1 for ethyl oxo(phenyl)acetate (pH 10.5, 65°C); Thermus thermophilus [Pennacchio 2008]
- 52.1 s-1 for ethanol (recombinant His-tagged mutant C243S, pH 7.5, temperature not specified in the publication); Arabidopsis thaliana [Dumont 2018]
- 52.4 s-1 for NADH (65°C); Thermus thermophilus [Pennacchio 2008]
- 52.4 s-1 for NADH (pH 10.5, 65°C); Thermus thermophilus [Pennacchio 2008]
- 528 s-1 for Valeraldehyde (pH 6.0, 37°C, recombinant enzyme expressed from Hansenula polymorpha); Rhodococcus ruber [Giersberg 2012]
- 53 s-1 for acetaldehyde (pH 7.0, temperature not specified in the publication); Kluyveromyces marxianus [Liang 2014]
- 53.1 s-1 for propan-2-ol (wild-type enzyme Adh 1); Equus caballus [Weinhold 1995]
- 55 s-1 for cinnamaldehyde (pH 7.7, 60°C); Geobacillus stearothermophilus [Pennacchio 2013b]
- 56.2 s-1 for Pentanol (wild-type enzyme Adh 1); Equus caballus [Weinhold 1995]
- 56.6 s-1 for hexaldehyde; Equus caballus [Ryzewski 1977]
- 57 s-1 for (S)-(+)-alpha-tetraol (65°C); Thermus thermophilus [Pennacchio 2008]
- 57 s-1 for (S)-alpha-tetralol (pH 10.5, 65°C); Thermus thermophilus [Pennacchio 2008]
- 576 s-1 for capronaldehyde (pH 6.0, 37°C, recombinant enzyme expressed from Saccharomyces cerevisiae); Rhodococcus ruber [Giersberg 2012]
- 6.17 s-1 for 16-hydroxyhexadecanoate; Homo sapiens [Ditlow 1984]
- 6.18 s-1 for NAD+ (enzyme form ADH-3); Coturnix coturnix [Nussrallah 1989]
- 6.2 s-1 for 1-Indanol (65°C, pH 10.5); Sulfolobus acidocaldarius [Pennacchio 2013a]
- 6.2 s-1 for methyl benzoylformate (65°C, pH 5.5); Sulfolobus acidocaldarius [Pennacchio 2010a]
- 6.3 s-1 for NAD+ (mutant Y25A/W49F/W87F, 30°C, pH not specified in the publication); Geobacillus stearothermophilus [Meadows 2014]
- 6.5 s-1 for 2,3-Butanediol (pH 8.8, 45°C, mutant enzyme G211InsG, cofactor: NAD+); Pyrococcus furiosus [Solanki 2017]
- 6.5 s-1 for NAD+ (pH 8.8, 45°C, mutant enzyme G211InsG); Pyrococcus furiosus [Solanki 2017]
- 6.63 s-1 for ethanol (enzyme form ADH-3); Coturnix coturnix [Nussrallah 1989]
- 6.7 s-1 for (S)-2-pentanol (mutant enzyme W95L/N249Y, in 0.1 M glycine-NaOH buffer (pH 10.5), at 65°C); Saccharolobus solfataricus [Pennacchio 2009]
- 6.7 s-1 for 2,3-Butanediol (pH 8.8, 45°C, mutant enzyme G211InsS, cofactor: NAD+); Pyrococcus furiosus [Solanki 2017]
- 6.7 s-1 for 4-Methyl-1-pentanol (wild-type enzyme Adh 1); Equus caballus [Weinhold 1995]
- 6.7 s-1 for NAD+ (pH 8.8, 45°C, mutant enzyme G211InsS); Pyrococcus furiosus [Solanki 2017]
- 6.9 s-1 for benzyl alcohol (wild-type, pH 7.0, 30°C); Moraxella sp. [Nagel 2013]
- 6.92 s-1 for propan-2-ol; Saccharolobus solfataricus [Rella 1987]
- 60.8 s-1 for 1-Octanol (isoenzyme ADH-1, pH 10.0); Rattus norvegicus [Julia 1987]
- 61.4 s-1 for (S)-(+)-1-indanol (65°C); Thermus thermophilus [Pennacchio 2008]
- 61.4 s-1 for (S)-1-indanol (pH 10.5, 65°C); Thermus thermophilus [Pennacchio 2008]
- 62.48 s-1 for ethanol (20°C, pH 9.0); Flavobacterium frigidimaris [Kazuoka 2007]
- 62.7 s-1 for ethanol (isoenzyme ADH-1, pH 10.0); Rattus norvegicus [Julia 1987]
- 638.7 s-1 for ethanol (pH 8, 60°C); Geobacillus thermodenitrificans [Liu 2009]
- 681 s-1 for acetaldehyde (wild-type, pH 8.0, 60°C); Geobacillus stearothermophilus [Kirmair 2015]
- 7 s-1 for cycloheptanol (65°C, pH 10.5); Sulfolobus acidocaldarius [Pennacchio 2013a]
- 7.1 s-1 for (R)-1-indanol (65°C, pH 8.0); Sulfolobus acidocaldarius [Pennacchio 2010a]
- 7.1 s-1 for (R)-1-indanol (pH 8.0, 65°C); Sulfolobus acidocaldarius [Pennacchio 2010a]
- 7.18 s-1 for n-butanol (isoenzyme TT-ADH); Mesocricetus auratus [Keung 1996]
- 7.22 s-1 for butan-1-ol (enzyme form ADH-3); Coturnix coturnix [Nussrallah 1989]
- 7.33 s-1 for Octanol; Homo sapiens [Wagner 1984]
- 7.5 s-1 for 1-butanol; Mesocricetus auratus [Keung 1988]
- 7.5 s-1 for 3-Phenyl-1-propanol; Homo sapiens [Ditlow 1984]
- 7.7 s-1 for alpha-tetralone (65°C); Thermus thermophilus [Pennacchio 2008]
- 7.7 s-1 for alpha-tetralone (pH 10.5, 65°C); Thermus thermophilus [Pennacchio 2008]
- 7.72 s-1 for 3-methyl-cyclohexanol; Saccharolobus solfataricus [Rella 1987]
- 7.75 s-1 for NAD+ (oxidation of ethanol); Mesocricetus auratus [Keung 1988]
- 7.83 s-1 for 4-oxo-retinal (pH 7.5, 25°C, isozyme ADH1B2); Homo sapiens [Martras 2004a]
- 7.83 s-1 for ethanol; Homo sapiens [Ditlow 1984]
- 786.1 s-1 for ethanol (30°C, pH 9.0); Saccharomyces cerevisiae [Kazuoka 2007]
- 8 s-1 for ethanol; Mesocricetus auratus [Keung 1988]
- 8 s-1 for NAD+ (wild-type, 30°C, pH not specified in the publication); Geobacillus stearothermophilus [Meadows 2014]
- 8 s-1 for Pentanol; Homo sapiens [Ditlow 1984]
- 8.2 s-1 for ethanol (70°C, pH 9.0, 50 mM Tris-HCl, 4 M NaCl); Natronomonas pharaonis [Cao 2008]
- 8.3 s-1 for 1-Indanone (65°C); Thermus thermophilus [Pennacchio 2008]
- 8.3 s-1 for 1-Indanone (pH 10.5, 65°C); Thermus thermophilus [Pennacchio 2008]
- 8.33 s-1 for Octanol; Homo sapiens [Ditlow 1984]
- 8.5 s-1 for Cyclohexanol (isoenzyme TT-ADH); Mesocricetus auratus [Keung 1996]
- 8.58 s-1 for methylcrotonyl alcohol (isoenzyme TT-ADH); Mesocricetus auratus [Keung 1996]
- 8.67 s-1 for Vanillyl alcohol; Homo sapiens [Ditlow 1984]
- 8.88 s-1 for NADH (enzyme form ADH-3); Coturnix coturnix [Nussrallah 1989]
- 83 s-1 for acetaldehyde (wild-type, 60°C, pH 6.0, presence of 0.1 mM Zn2+); Parageobacillus thermoglucosidasius [Extance 2013]
- 86.5 s-1 for Hexanol (recombinant isozyme ADH4, pH 10.5, 25°C); Mus musculus [Martras 2004b]
- 89.7 s-1 for benzyl alcohol (isoenzyme ADH-1, pH 10.0); Rattus norvegicus [Julia 1987]
- 895.4 s-1 for ethanol (40°C, pH 9.0); Saccharomyces cerevisiae [Kazuoka 2007]
- 9.17 s-1 for benzyl alcohol; Homo sapiens [Ditlow 1984]
- 9.2 s-1 for methyl o-chlorobenzoylformate (65°C, pH 5.5); Sulfolobus acidocaldarius [Pennacchio 2010a]
- 9.2 s-1 for methyl o-chlorobenzoylformate (pH 5.5, 65°C); Sulfolobus acidocaldarius [Pennacchio 2010a]
- 9.58 s-1 for ethanol (isoenzyme TT-ADH); Mesocricetus auratus [Keung 1996]
- 9.6 s-1 for tetralin-1-ol (65°C, pH 10.5); Sulfolobus acidocaldarius [Pennacchio 2013a]
- 93.13 s-1 for Glutaraldehyde (pH 6, 60°C); Pyrobaculum calidifontis [Ashraf 2017a]
- 93.3 s-1 for benzyl alcohol (pH 8.0, 55°C); Yokenella sp. [Ying 2014]
- 931 s-1 for Butyraldehyde (wild-type, pH 8.0, 60°C); Geobacillus stearothermophilus [Kirmair 2015]
- 98 s-1 for cinnamyl alcohol (mutant enzyme W54L); Equus caballus [Weinhold 1995]

kcat/KM:
- kinetic data for wild-type enzyme and chimeric enzyme created by insertion of an RTX domain from the adenylate cyclase of Bordetella pertussis into a loop near the catalytic active site of the thermostable alcohol dehydrogenase D (AdhD) from Pyrococcus furiosus; Pyrococcus furiosus [Abdallah 2018]
- 0.000015 mM-1 s-1 for D-sorbitol (at pH 7.9 and 25°C); Sphingomonas sp. A1 [Beer 2018]
- 0.000044 mM-1 s-1 for methanol (pH 7.5, 23°C); Geobacillus stearothermophilus [Guo 2019]
- 0.000046 mM-1 s-1 for tert-butanol (pH 7.5, 23°C); Geobacillus stearothermophilus [Guo 2019]
- 0.000087 mM-1 s-1 for D-arabitol (at pH 7.9 and 25°C); Sphingomonas sp. A1 [Beer 2018]
- 0.00033 mM-1 s-1 for D-ribonate (at pH 7.9 and 25°C); Sphingomonas sp. A1 [Beer 2018]
- 0.00046 mM-1 s-1 for 1-propanol (pH 7.5, 23°C); Geobacillus stearothermophilus [Guo 2019]
- 0.0014 mM-1 s-1 for D-xylonate (at pH 7.9 and 25°C); Sphingomonas sp. A1 [Beer 2018]
- 0.00167 mM-1 s-1 for 1-butanol (pH 7.5, 23°C); Geobacillus stearothermophilus [Guo 2019]
- 0.00171 mM-1 s-1 for 1,3-Propanediol (pH 7.5, 23°C); Geobacillus stearothermophilus [Guo 2019]
- 0.0034 mM-1 s-1 for D-talonate (at pH 7.9 and 25°C); Sphingomonas sp. A1 [Beer 2018]
- 0.00396 mM-1 s-1 for 2-butanol (pH 7.5, 23°C); Geobacillus stearothermophilus [Guo 2019]
- 0.00626 mM-1 s-1 for ethanol (pH 7.5, 23°C); Geobacillus stearothermophilus [Guo 2019]
- 0.007 mM-1 s-1 for ethanol (pH 7.0, 30°C); Citrobacter sp. S-77 [Tsuji 2016b]
- 0.008 mM-1 s-1 for D-altronate (at pH 7.9 and 25°C); Sphingomonas sp. A1 [Beer 2018]
- 0.01 mM-1 s-1 for 1,2-propanediol (pH 8.0, 60°C, recombinant enzyme); Oenococcus oeni [Elleuche 2013]
- 0.01 mM-1 s-1 for 1,3-Propanediol (pH 9.0, 60°C, recombinant enzyme); Oenococcus oeni [Elleuche 2013]
- 0.011 mM-1 s-1 for D-allonate (at pH 7.9 and 25°C); Sphingomonas sp. A1 [Beer 2018]
- 0.017 mM-1 s-1 for ethanol (pH 8.0, 60°C); Aeropyrum pernix [Hirakawa 2004]
- 0.018 mM-1 s-1 for propanal (pH 7.0, 30°C); Saccharomyces cerevisiae [Wang 2017]
- 0.026 mM-1 s-1 for 4-methoxybenzyl alcohol (pH 10.5, 65°C); Thermus thermophilus [Pennacchio 2008]
- 0.028 mM-1 s-1 for Butanal (pH 7.0, 30°C); Saccharomyces cerevisiae [Wang 2017]
- 0.034 mM-1 s-1 for formaldehyde (pH 7.0, 30°C); Saccharomyces cerevisiae [Wang 2017]
- 0.034 mM-1 s-1 for furfural (pH 7.0, 30°C); Saccharomyces cerevisiae [Wang 2017]
- 0.038 mM-1 s-1 for D-mannonate (at pH 7.9 and 25°C); Sphingomonas sp. A1 [Beer 2018]
- 0.048 mM-1 s-1 for acetaldehyde (pH 6.0, temperature not specified in the publication); Haloferax volcanii [Timpson 2012]
- 0.06 mM-1 s-1 for (S)-1-phenylethanol (pH 10.5, 65°C); Thermus thermophilus [Pennacchio 2008]
- 0.06 mM-1 s-1 for 3-methylcyclohexanone (65°C, pH 5.5); Sulfolobus acidocaldarius [Pennacchio 2010a]
- 0.06027 mM-1 s-1 for iso-propanol (pH 7.5, 23°C); Geobacillus stearothermophilus [Guo 2019]
- 0.072 mM-1 s-1 for ethanol (pH 11.0, temperature not specified in the publication); Haloferax volcanii [Timpson 2012]
- 0.082 mM-1 s-1 for D-gluconate (at pH 7.9 and 25°C); Sphingomonas sp. A1 [Beer 2018]
- 0.09 mM-1 s-1 for ethanol (pH 7.0, temperature not specified in the publication); Kluyveromyces marxianus [Liang 2014]
- 0.097 mM-1 s-1 for 2-propanol (pH 8.0, 60°C); Aeropyrum pernix [Hirakawa 2004]
- 0.1 mM-1 s-1 for 2-dehydro-3-deoxy-D-gluconate (at pH 7.9 and 25°C); Sphingomonas sp. A1 [Beer 2018]
- 0.1 mM-1 s-1 for tert-butyl acetoacetate (pH 8.0, 60°C); Aeropyrum pernix [Hirakawa 2004]
- 0.15 mM-1 s-1 for 1-phenylethanol (pH 9.0, 70°C); Thermococcus kodakarensis [Wu 2013]
- 0.15 mM-1 s-1 for 2-Pentanone (pH 8.0, 60°C); Aeropyrum pernix [Hirakawa 2004]
- 0.189 mM-1 s-1 for benzyl alcohol (pH 8.0, 60°C); Aeropyrum pernix [Hirakawa 2004]
- 0.21 mM-1 s-1 for glycolaldehyde (pH 7.0, 30°C); Saccharomyces cerevisiae [Wang 2017]
- 0.22 mM-1 s-1 for 2-Hexanone (pH 8.0, 60°C); Aeropyrum pernix [Hirakawa 2004]
- 0.23 mM-1 s-1 for cis-decahydro-1-naphthol (65°C, pH 8.0); Sulfolobus acidocaldarius [Pennacchio 2010a]
- 0.25 mM-1 s-1 for 1-phenyl-1,2-propanedione (65°C, pH 5.5); Sulfolobus acidocaldarius [Pennacchio 2010a]
- 0.25 mM-1 s-1 for 1-propanol (pH 8.0, 60°C); Aeropyrum pernix [Hirakawa 2004]
- 0.27 mM-1 s-1 for 2',3',4',5',6'-pentafluoroacetophenone (65°C, pH 5.0); Sulfolobus acidocaldarius [Pennacchio 2013a]
- 0.27 mM-1 s-1 for 2,2,2-trifluoroacetophenone (65°C, pH 5.0); Sulfolobus acidocaldarius [Pennacchio 2013a]
- 0.3 mM-1 s-1 for 1-Indanone (pH 10.5, 65°C); Thermus thermophilus [Pennacchio 2008]
- 0.3 mM-1 s-1 for butan-1-ol (cosubstrate NAD+, pH 7.0, 30°C); Mycobacterium sp. [Takeda 2014]
- 0.336 mM-1 s-1 for acetaldehyde (pH 7.0, 30°C); Citrobacter sp. S-77 [Tsuji 2016b]
- 0.38 mM-1 s-1 for furfural (pH 7.0, 30°C, with NADH); Saccharomyces cerevisiae [Ouyang 2021]
- 0.42 mM-1 s-1 for 2,2,2-trifluoroacetophenone (65°C, pH 5.5); Sulfolobus acidocaldarius [Pennacchio 2010a]
- 0.44 mM-1 s-1 for ethyl benzoylformate (65°C, pH 5.5); Sulfolobus acidocaldarius [Pennacchio 2010a]
- 0.45 mM-1 s-1 for acetoin (pH 6.0, 70°C); Thermococcus kodakarensis [Wu 2013]
- 0.45 mM-1 s-1 for ethyl benzoylformate (65°C, pH 5.0); Sulfolobus acidocaldarius [Pennacchio 2013a]
- 0.46 mM-1 s-1 for 2-butanol (pH 8.0, 60°C); Aeropyrum pernix [Hirakawa 2004]
- 0.47 mM-1 s-1 for cycloheptanol (65°C, pH 8.0); Sulfolobus acidocaldarius [Pennacchio 2010a]
- 0.47 mM-1 s-1 for cycloheptanol (pH 8.0, 65°C); Sulfolobus acidocaldarius [Pennacchio 2010a]
- 0.5 mM-1 s-1 for ethanol (pH 9.0, 60°C, recombinant enzyme); Oenococcus oeni [Elleuche 2013]
- 0.53 mM-1 s-1 for 4-methoxybenzyl alcohol (pH 8.0, 60°C); Aeropyrum pernix [Hirakawa 2004]
- 0.54 mM-1 s-1 for 4-methoxyphenylacetone (pH 8.0, 60°C); Aeropyrum pernix [Hirakawa 2004]
- 0.62 mM-1 s-1 for 2-Heptanone (pH 8.0, 60°C); Aeropyrum pernix [Hirakawa 2004]
- 0.69 mM-1 s-1 for 1-butanol (pH 8.0, 60°C); Aeropyrum pernix [Hirakawa 2004]
- 0.7 mM-1 s-1 for 4-methoxybenzaldehyde (pH 6.0, 65°C); Thermus thermophilus [Pennacchio 2008]
- 0.7 mM-1 s-1 for Butan-2,3-diol (pH 8.8, 70°C); Pyrococcus furiosus [Machielsen 2006]
- 0.71 mM-1 s-1 for 1-Indanol (65°C, pH 10.5); Sulfolobus acidocaldarius [Pennacchio 2013a]
- 0.71 mM-1 s-1 for 2,3-Butanediol (pH 9.0, 70°C); Thermococcus kodakarensis [Wu 2013]
- 0.73 mM-1 s-1 for Cyclohexanol (pH 8.0, 60°C); Aeropyrum pernix [Hirakawa 2004]
- 0.79 mM-1 s-1 for 2-Pentanol (pH 8.0, 60°C); Aeropyrum pernix [Hirakawa 2004]
- 0.85 mM-1 s-1 for ethanol (in the presence of 0.025 mM Zn2+, at pH 9.5 and 37°C); Bacillus subtilis [Ashraf 2017b]
- 0.9 mM-1 s-1 for acetaldehyde (pH 8.0, 60°C, recombinant enzyme); Oenococcus oeni [Elleuche 2013]
- 0.91 mM-1 s-1 for cyclohexanone (pH 8.0, 60°C); Aeropyrum pernix [Hirakawa 2004]
- 0.95 mM-1 s-1 for methyl benzoylformate (65°C, pH 5.5); Sulfolobus acidocaldarius [Pennacchio 2010a]
- 0.96 mM-1 s-1 for glycolaldehyde (pH 7.0, 30°C, with NADH); Saccharomyces cerevisiae [Ouyang 2021]
- 1.06 mM-1 s-1 for 1-phenyl-1,2-propanedione (65°C, pH 5.0); Sulfolobus acidocaldarius [Pennacchio 2013a]
- 1.1 mM-1 s-1 for 1-Pentanol (pH 8.0, 60°C); Aeropyrum pernix [Hirakawa 2004]
- 1.13 mM-1 s-1 for tetralin-1-ol (65°C, pH 10.5); Sulfolobus acidocaldarius [Pennacchio 2013a]
- 1.3 mM-1 s-1 for alpha-tetralone (pH 10.5, 65°C); Thermus thermophilus [Pennacchio 2008]
- 1.3 mM-1 s-1 for ethanol (pH 7.0, temperature not specified in the publication); Kluyveromyces marxianus [Liang 2014]
- 1.37 mM-1 s-1 for cycloheptanol (65°C, pH 10.5); Sulfolobus acidocaldarius [Pennacchio 2013a]
- 1.57 mM-1 s-1 for ethyl 3-methyl-2-oxobutyrate (65°C, pH 5.0); Sulfolobus acidocaldarius [Pennacchio 2013a]
- 10.5 mM-1 s-1 for (R)-alpha-tetralol (65°C, pH 8.0); Sulfolobus acidocaldarius [Pennacchio 2010a]
- 10.5 mM-1 s-1 for (R)-alpha-tetralol (pH 8.0, 65°C); Sulfolobus acidocaldarius [Pennacchio 2010a]
- 100 mM-1 s-1 for NAD+ (wild-type, pH 8.0, 60°C); Geobacillus stearothermophilus [Kirmair 2015]
- 1000 mM-1 s-1 for NADH (pH 8.0, 60°C); Aeropyrum pernix [Hirakawa 2004]
- 1036 mM-1 s-1 for 4-chloroacetophenone (pH 6.0, 37°C, recombinant enzyme expressed from Hansenula polymorpha); Rhodococcus ruber [Giersberg 2012]
- 1055 mM-1 s-1 for acetophenone (pH 6.0, 37°C, recombinant enzyme expressed from Hansenula polymorpha); Rhodococcus ruber [Giersberg 2012]
- 1063 mM-1 s-1 for phenylacetaldehyde (pH 6.0, 37°C, recombinant enzyme expressed from Saccharomyces cerevisiae); Rhodococcus ruber [Giersberg 2012]
- 107 mM-1 s-1 for NAD+ (65°C, pH 10.5); Sulfolobus acidocaldarius [Pennacchio 2013a]
- 11 mM-1 s-1 for (2E)-but-2-en-1-ol (pH 8.0, 55°C); Yokenella sp. [Ying 2014]
- 117 mM-1 s-1 for NAD+ (cosubstrate 1-phenylethanol, pH 9.0, 70°C); Thermococcus kodakarensis [Wu 2013]
- 1175.5 mM-1 s-1 for NADH (cosubstrate acetaldehyde, pH 8, 60°C); Geobacillus thermodenitrificans [Liu 2009]
- 12.9 mM-1 s-1 for NADH (pH 8.0, 60°C, recombinant enzyme); Oenococcus oeni [Elleuche 2013]
- 122 mM-1 s-1 for (2E)-but-2-enal (pH 6.5, 65°C); Yokenella sp. [Ying 2014]
- 13.6 mM-1 s-1 for (S)-alpha-tetralol (pH 10.5, 65°C); Thermus thermophilus [Pennacchio 2008]
- 139 mM-1 s-1 for Glutaraldehyde (pH 6, 60°C); Pyrobaculum calidifontis [Ashraf 2017a]
- 14.1 mM-1 s-1 for methyl oxo(phenyl)acetate (pH 10.5, 65°C); Thermus thermophilus [Pennacchio 2008]
- 14.6 mM-1 s-1 for (S)-1-indanol (pH 10.5, 65°C); Thermus thermophilus [Pennacchio 2008]
- 149 mM-1 s-1 for NADH (cosubstrate acetoin, pH 6.0, 70°C); Thermococcus kodakarensis [Wu 2013]
- 1490 mM-1 s-1 for NADH (pH 10.5, 65°C); Thermus thermophilus [Pennacchio 2008]
- 153 mM-1 s-1 for NADH (cosubstrate acetoin, pH 6.0, 70°C); Thermococcus kodakarensis [Wu 2013]
- 1543 mM-1 s-1 for Valeraldehyde (pH 6.0, 37°C, recombinant enzyme expressed from Arxula adeninivorans); Rhodococcus ruber [Giersberg 2012]
- 156.9 mM-1 s-1 for NADP+ (cosubstrate ethanol, pH 8, 60°C); Geobacillus thermodenitrificans [Liu 2009]
- 159 mM-1 s-1 for NADP+ (cosubstrate 1-phenylethanol, pH 9.0, 70°C); Thermococcus kodakarensis [Wu 2013]
- 1640 mM-1 s-1 for capronaldehyde (pH 6.0, 37°C, recombinant enzyme expressed from Hansenula polymorpha); Rhodococcus ruber [Giersberg 2012]
- 175 mM-1 s-1 for NADH (65°C, pH 5.5); Sulfolobus acidocaldarius [Pennacchio 2010a]
- 175 mM-1 s-1 for NADH (pH 5.5, 65°C); Sulfolobus acidocaldarius [Pennacchio 2010a]
- 1835 mM-1 s-1 for cinnamaldehyde (pH 7.7, 60°C); Geobacillus stearothermophilus [Pennacchio 2013b]
- 189.76 mM-1 s-1 for ethanol (recombinant His-tagged wild-type enzyme, pH 7.5, temperature not specified in the publication); Arabidopsis thaliana [Dumont 2018]
- 1900 mM-1 s-1 for acetaldehyde (wild-type, pH 8.0, 60°C); Geobacillus stearothermophilus [Kirmair 2015]
- 2 mM-1 s-1 for (S)-alpha-tetralol (65°C, pH 8.0); Sulfolobus acidocaldarius [Pennacchio 2010a]
- 2 mM-1 s-1 for (S)-alpha-tetralol (pH 8.0, 65°C); Sulfolobus acidocaldarius [Pennacchio 2010a]
- 2.14 mM-1 s-1 for (S)-1-indanol (65°C, pH 8.0); Sulfolobus acidocaldarius [Pennacchio 2010a]
- 2.14 mM-1 s-1 for (S)-1-indanol (pH 8.0, 65°C); Sulfolobus acidocaldarius [Pennacchio 2010a]
- 2.2 mM-1 s-1 for ethanol (in the presence of 0.025 mM Cu2+, at pH 9.5 and 37°C); Bacillus subtilis [Ashraf 2017b]
- 2.3 mM-1 s-1 for 2,2,2-trifluoroacetophenone (pH 10.5, 65°C); Thermus thermophilus [Pennacchio 2008]
- 2.5 mM-1 s-1 for 1-Hexanol (pH 8.0, 60°C); Aeropyrum pernix [Hirakawa 2004]
- 2.6 mM-1 s-1 for 2-Octanone (pH 8.0, 60°C); Aeropyrum pernix [Hirakawa 2004]
- 2.7 mM-1 s-1 for 2-decanone (pH 8.0, 60°C); Aeropyrum pernix [Hirakawa 2004]
- 2.9 mM-1 s-1 for 1-phenyl-1,2-propandione (pH 10.5, 65°C); Thermus thermophilus [Pennacchio 2008]
- 2.98 mM-1 s-1 for (R)-1-indanol (65°C, pH 8.0); Sulfolobus acidocaldarius [Pennacchio 2010a]
- 2.98 mM-1 s-1 for (R)-1-indanol (pH 8.0, 65°C); Sulfolobus acidocaldarius [Pennacchio 2010a]
- 20.5 mM-1 s-1 for isoborneol (65°C, pH 10.5); Sulfolobus acidocaldarius [Pennacchio 2013a]
- 2000 mM-1 s-1 for NADH (cosubstrate butanal, pH 7.0, 30°C); Mycobacterium sp. [Takeda 2014]
- 207.57 mM-1 s-1 for ethanol (recombinant His-tagged mutant C243S, pH 7.5, temperature not specified in the publication); Arabidopsis thaliana [Dumont 2018]
- 21.35 mM-1 s-1 for 4-amino-1-butanol (pH 9.0, 25°C, recombinant enzyme); Equus caballus [Huang 2018]
- 210 mM-1 s-1 for Butanal (cosubstrate NADH, pH 7.0, 30°C); Mycobacterium sp. [Takeda 2014]
- 2264 mM-1 s-1 for capronaldehyde (pH 6.0, 37°C, recombinant enzyme expressed from Arxula adeninivorans); Rhodococcus ruber [Giersberg 2012]
- 240 mM-1 s-1 for ethanol (mutant C257L, pH 8.0, 60°C); Geobacillus stearothermophilus [Kirmair 2015]
- 243 mM-1 s-1 for NAD+ (cosubstrate 2,3-butanediol, pH 9.0, 70°C); Thermococcus kodakarensis [Wu 2013]
- 2618 mM-1 s-1 for capronaldehyde (pH 6.0, 37°C, recombinant enzyme expressed from Saccharomyces cerevisiae); Rhodococcus ruber [Giersberg 2012]
- 264 mM-1 s-1 for Valeraldehyde (pH 6.0, 37°C, recombinant enzyme expressed from Hansenula polymorpha); Rhodococcus ruber [Giersberg 2012]
- 265 mM-1 s-1 for NADP+ (cosubstrate 2,3-butanediol, pH 9.0, 70°C); Thermococcus kodakarensis [Wu 2013]
- 2687 mM-1 s-1 for NADH (pH 7.7, 60°C); Geobacillus stearothermophilus [Pennacchio 2013b]
- 278 mM-1 s-1 for NADP+ (pH 8.0, 55°C); Yokenella sp. [Ying 2014]
- 293.4 mM-1 s-1 for NAD+ (cosubstrate ethanol, pH 8, 60°C); Geobacillus thermodenitrificans [Liu 2009]
- 3.3 mM-1 s-1 for 2-nonanone (pH 8.0, 60°C); Aeropyrum pernix [Hirakawa 2004]
- 3.3 mM-1 s-1 for methyl o-chlorobenzoylformate (65°C, pH 5.5); Sulfolobus acidocaldarius [Pennacchio 2010a]
- 3.3 mM-1 s-1 for methyl o-chlorobenzoylformate (pH 5.5, 65°C); Sulfolobus acidocaldarius [Pennacchio 2010a]
- 3.5 mM-1 s-1 for ethanol (pH 7.0, temperature not specified in the publication); Kluyveromyces marxianus [Liang 2014]
- 3.5 mM-1 s-1 for NAD+ (pH 10.5, 65°C); Thermus thermophilus [Pennacchio 2008]
- 3.66 mM-1 s-1 for benzaldehyde (pH 8.0, 60°C); Aeropyrum pernix [Hirakawa 2004]
- 3.72 mM-1 s-1 for benzil (65°C, pH 5.0); Sulfolobus acidocaldarius [Pennacchio 2013a]
- 31 mM-1 s-1 for isatin (65°C, pH 5.5); Sulfolobus acidocaldarius [Pennacchio 2010a]
- 31 mM-1 s-1 for isatin (pH 5.5, 65°C); Sulfolobus acidocaldarius [Pennacchio 2010a]
- 32.77 mM-1 s-1 for NADH (pH 6.0, temperature not specified in the publication); Haloferax volcanii [Timpson 2012]
- 320 mM-1 s-1 for 12-hydroxylauric acid methyl ester (wild-type, pH 8.0, 60°C); Geobacillus stearothermophilus [Kirmair 2015]
- 320 mM-1 s-1 for n-butanol (wild-type, pH 8.0, 60°C); Geobacillus stearothermophilus [Kirmair 2015]
- 333 mM-1 s-1 for phenylacetaldehyde (pH 6.0, 37°C, recombinant enzyme expressed from Arxula adeninivorans); Rhodococcus ruber [Giersberg 2012]
- 340 mM-1 s-1 for 12-hydroxylauric acid methyl ester (mutant C257L, pH 8.0, 60°C); Geobacillus stearothermophilus [Kirmair 2015]
- 340 mM-1 s-1 for ethanol (wild-type, pH 8.0, 60°C); Geobacillus stearothermophilus [Kirmair 2015]
- 380 mM-1 s-1 for NAD+ (pH 8.0, 60°C); Aeropyrum pernix [Hirakawa 2004]
- 389 mM-1 s-1 for 4-chloroacetophenone (pH 6.0, 37°C, recombinant enzyme expressed from Arxula adeninivorans); Rhodococcus ruber [Giersberg 2012]
- 391 mM-1 s-1 for cinnamyl alcohol (pH 7.7, 60°C); Geobacillus stearothermophilus [Pennacchio 2013b]
- 392 mM-1 s-1 for acetophenone (pH 6.0, 37°C, recombinant enzyme expressed from Saccharomyces cerevisiae); Rhodococcus ruber [Giersberg 2012]
- 4.9 mM-1 s-1 for NAD+ (pH 9.0, 60°C, recombinant enzyme); Oenococcus oeni [Elleuche 2013]
- 423.16 mM-1 s-1 for acetaldehyde (pH 7.0, 30°C, with NADH); Saccharomyces cerevisiae [Ouyang 2021]
- 434 mM-1 s-1 for 4-chloroacetophenone (pH 6.0, 37°C, recombinant enzyme expressed from Saccharomyces cerevisiae); Rhodococcus ruber [Giersberg 2012]
- 450 mM-1 s-1 for acetaldehyde (pH 7.0, temperature not specified in the publication); Kluyveromyces marxianus [Liang 2014]
- 4500 mM-1 s-1 for NADH (wild-type, pH 8.0, 60°C); Geobacillus stearothermophilus [Kirmair 2015]
- 4700 mM-1 s-1 for 12-oxolauric acid methyl ester (wild-type, pH 8.0, 60°C); Geobacillus stearothermophilus [Kirmair 2015]
- 5 mM-1 s-1 for 2-propanol (pH 7.7, 60°C); Geobacillus stearothermophilus [Pennacchio 2013b]
- 5.5 mM-1 s-1 for 1,4-Butanediol (pH 10, 60°C); Pyrobaculum calidifontis [Ashraf 2017a]
- 5.91 mM-1 s-1 for 2,2-dichloroacetophenone (65°C, pH 5.0); Sulfolobus acidocaldarius [Pennacchio 2013a]
- 50.1 mM-1 s-1 for ethyl oxo(phenyl)acetate (pH 10.5, 65°C); Thermus thermophilus [Pennacchio 2008]
- 589 mM-1 s-1 for Valeraldehyde (pH 6.0, 37°C, recombinant enzyme expressed from Saccharomyces cerevisiae); Rhodococcus ruber [Giersberg 2012]
- 6.6 mM-1 s-1 for benzyl alcohol (pH 8.0, 55°C); Yokenella sp. [Ying 2014]
- 655 mM-1 s-1 for NADH (65°C, pH 5.0); Sulfolobus acidocaldarius [Pennacchio 2013a]
- 6667 mM-1 s-1 for ethanol (pH 9.0, 22°C, recombinant enzyme); Ogataea angusta [Suwannarangsee 2012]
- 70000 mM-1 s-1 for acetaldehyde (pH 6.0, 22°C, recombinant enzyme); Ogataea angusta [Suwannarangsee 2012]
- 71.7 mM-1 s-1 for acetaldehyde (pH 7.0, temperature not specified in the publication); Kluyveromyces marxianus [Liang 2014]
- 720 mM-1 s-1 for acetophenone (pH 6.0, 37°C, recombinant enzyme expressed from Arxula adeninivorans); Rhodococcus ruber [Giersberg 2012]
- 720 mM-1 s-1 for NADPH (pH 6.5, 65°C); Yokenella sp. [Ying 2014]
- 73 mM-1 s-1 for NAD+ (pH 7.7, 60°C); Geobacillus stearothermophilus [Pennacchio 2013b]
- 8.4 mM-1 s-1 for NAD+ (65°C, pH 8.0); Sulfolobus acidocaldarius [Pennacchio 2010a]
- 8.4 mM-1 s-1 for NAD+ (pH 8.0, 65°C); Sulfolobus acidocaldarius [Pennacchio 2010a]
- 80 mM-1 s-1 for NAD+ (cosubstrate butan-1-ol, pH 7.0, 30°C); Mycobacterium sp. [Takeda 2014]
- 800 mM-1 s-1 for phenylacetaldehyde (pH 6.0, 37°C, recombinant enzyme expressed from Hansenula polymorpha); Rhodococcus ruber [Giersberg 2012]
- 84.6 mM-1 s-1 for ethanol (pH 8, 60°C); Geobacillus thermodenitrificans [Liu 2009]
- 85.9 mM-1 s-1 for acetaldehyde (pH 8, 60°C); Geobacillus thermodenitrificans [Liu 2009]
- 8600 mM-1 s-1 for Butyraldehyde (wild-type, pH 8.0, 60°C); Geobacillus stearothermophilus [Kirmair 2015]
- 899 mM-1 s-1 for benzaldehyde (pH 6.5, 65°C); Yokenella sp. [Ying 2014]
- 9.037 mM-1 s-1 for NAD+ (pH 11.0, temperature not specified in the publication); Haloferax volcanii [Timpson 2012]
- 9.3 mM-1 s-1 for ethanol (pH 7.0, temperature not specified in the publication); Kluyveromyces marxianus [Liang 2014]

References:
[Ditlow 1984] Ditlow, C.C.; Holmquist, B.; Morelock, M.M.; Vallee, B.L. Physical and enzymatic properties of a class II alcohol dehydrogenase isozyme of human liver: pi-ADH (1984), Biochemistry, 23, 6363-6368.
[Wagner 1984] Wagner, F.W.; Pares, X.; Holmquist, B.; Vallee, B.L. Physical and enzymatic properties of a class III isozyme of human liver alcohol dehydrogenase: chi-ADH (1984), Biochemistry, 23, 2193-2199.
[Ryzewski 1977] Ryzewski, C.N.; Pietruszko, R. Horse liver alcohol dehydrogenase SS: purification and characterization of the homogenous isoenzyme (1977), Arch. Biochem. Biophys., 183, 73-82.
[Keung 1988] Keung, W.M. A genuine organ specific alcohol dehydrogenase from hamster testes: isolation, characterization and developmental changes (1988), Biochem. Biophys. Res. Commun., 156, 38-45.
[Julia 1987] Julia, P.; Farres, J.; Pares, X. Characterization of three isoenzymes of rat alcohol dehydrogenase. Tissue distribution and physical and enzymatic properties (1987), Eur. J. Biochem., 162, 179-189.
[Nussrallah 1989] Nussrallah, B.A.; Dam, R.; Wagner, F.W. Characterization of Coturnix quail liver alcohol dehydrogenase enzymes (1989), Biochemistry, 28, 6245-6251.
[Rella 1987] Rella, R.; Raia, C.A.; Pensa, M.; Pisani, F.M.; Gambacorta, A.; de Rosa, M.; Rossi, M. A novel archaebacterial NAD+-dependent alcohol dehydrogenase. Purification and properties (1987), Eur. J. Biochem., 167, 475-479.
[Weinhold 1995] Weinhold, E.G.; Benner, S.A. Engineering yeast alcohol dehydrogenase. Replacing Trp54 by Leu broadens substrate specificity (1995), Protein Eng., 8, 457-461.
[Keung 1996] Keung, W.M. Isolation and characterization of three alcohol dehydrogenase isozymes from Syrian golden hamster (1996), Alcohol. Clin. Exp. Res., 20, 213-220.
[Martras 2004a] Martras, S.; Alvarez, R.; Gallego, O.; Dominguez, M.; de Lera, A.R.; Farres, J.; Pares, X. Kinetics of human alcohol dehydrogenase with ring-oxidized retinoids: effect of Tween 80 (2004), Arch. Biochem. Biophys., 430, 210-217.
[Martras 2004b] Martras, S.; Alvarez, R.; Martinez, S.E.; Torres, D.; Gallego, O.; Duester, G.; Farres, J.; de Lera, A.R.; Pares, X. The specificity of alcohol dehydrogenase with cis-retinoids. Activity with 11-cis-retinol and localization in retina (2004), Eur. J. Biochem., 271, 1660-1670.
[Machielsen 2006] Machielsen, R.; Uria, A.R.; Kengen, S.W.; van der Oost, J. Production and characterization of a thermostable alcohol dehydrogenase that belongs to the aldo-keto reductase uperfamily (2006), Appl. Environ. Microbiol., 72, 233-238.
[Kazuoka 2007] Kazuoka, T.; Oikawa, T.; Muraoka, I.; Kuroda, S.; Soda, K. A cold-active and thermostable alcohol dehydrogenase of a psychrotorelant from Antarctic seawater, Flavobacterium frigidimaris KUC-1 (2007), Extremophiles, 11, 257-267.
[Giordano 1999] Giordano, A.; Cannio, R.; La Cara, F.; Bartolucci, S.; Rossi, M.; Raia, C.A. Asn249Tyr substitution at the coenzyme binding domain activates Sulfolobus solfataricus alcohol dehydrogenase and increases its thermal stability. (1999), Biochemistry, 38, 3043-3054.
[Pennacchio 2008] Pennacchio, A.; Pucci, B.; Secundo, F.; La Cara, F.; Rossi, M.; Raia, C.A. Purification and characterization of a novel recombinant highly enantioselective short-chain NAD(H)-dependent alcohol dehydrogenase from Thermus thermophilus (2008), Appl. Environ. Microbiol., 74, 3949-3958.
[Cao 2008] Cao, Y.; Liao, L.; Xu, X.W.; Oren, A.; Wang, C.; Zhu, X.F.; Wu, M. Characterization of alcohol dehydrogenase from the haloalkaliphilic archaeon Natronomonas pharaonis (2008), Extremophiles, 12, 471-476.
[Pennacchio 2009] Pennacchio, A.; Esposito, L.; Zagari, A.; Rossi, M.; Raia, C.A. Role of Tryptophan 95 in substrate specificity and structural stability of Sulfolobus solfataricus alcohol dehydrogenase (2009), Extremophiles, 13, 751-761.
[Pennacchio 2013a] Pennacchio, A.; Sannino, V.; Sorrentino, G.; Rossi, M.; Raia, C.A.; Esposito, L. Biochemical and structural characterization of recombinant short-chain NAD(H)-dependent dehydrogenase/reductase from Sulfolobus acidocaldarius highly enantioselective on diaryl diketone benzil (2013), Appl. Microbiol. Biotechnol., 97, 3949-3964.
[Pennacchio 2010a] Pennacchio, A.; Giordano, A.; Pucci, B.; Rossi, M.; Raia, C.A. Biochemical characterization of a recombinant short-chain NAD(H)-dependent dehydrogenase/reductase from Sulfolobus acidocaldarius (2010), Extremophiles, 14, 193-204.
[Suwannarangsee 2012] Suwannarangsee, S.; Kim, S.; Kim, O.C.; Oh, D.B.; Seo, J.W.; Kim, C.H.; Rhee, S.K.; Kang, H.A.; Chulalaksananukul, W.; Kwon, O. Characterization of alcohol dehydrogenase 3 of the thermotolerant methylotrophic yeast Hansenula polymorpha (2012), Appl. Microbiol. Biotechnol., 96, 697-709.
[Elleuche 2013] Elleuche, S.; Fodor, K.; Klippel, B.; von der Heyde, A.; Wilmanns, M.; Antranikian, G. Structural and biochemical characterisation of a NAD+-dependent alcohol dehydrogenase from Oenococcus oeni as a new model molecule for industrial biotechnology applications (2013), Appl. Microbiol. Biotechnol., 97, 8963-8975.
[Giersberg 2012] Giersberg, M.; Degelmann, A.; Bode, R.; Piontek, M.; Kunze, G. Production of a thermostable alcohol dehydrogenase from Rhodococcus ruber in three different yeast species using the Xplor2 transformation/expression platform (2012), J. Ind. Microbiol. Biotechnol., 39, 1385-1396.
[Pennacchio 2013b] Pennacchio, A.; Rossi, M.; Raia, C.A. Synthesis of cinnamyl alcohol from cinnamaldehyde with Bacillus stearothermophilus alcohol dehydrogenase as the isolated enzyme and in recombinant E. coli cells (2013), Appl. Biochem. Biotechnol., 170, 1482-1490.
[Timpson 2012] Timpson, L.M.; Liliensiek, A.K.; Alsafadi, D.; Cassidy, J.; Sharkeym M.A.; Liddell, S.; Allers, T.; Paradisi, F. A comparison of two novel alcohol dehydrogenase enzymes (ADH1 and ADH2) from the extreme halophile Haloferax volcanii (2012), Appl. Microbiol. Biotechnol., 97, 195-203.
[Hirakawa 2004] Hirakawa, H.; Kamiya, N.; Kawarabayashi, Y.; Nagamune, T. Properties of an alcohol dehydrogenase from the hyperthermophilic archaeon Aeropyrum pernix K1 (2004), J. Biosci. Bioeng., 97, 202-206.
[Extance 2013] Extance, J.; Crennell, S.J.; Eley, K.; Cripps, R.; Hough, D.W.; Danson, M.J. Structure of a bifunctional alcohol dehydrogenase involved in bioethanol generation in Geobacillus thermoglucosidasius (2013), Acta Crystallogr. Sect. D, 69, 2104-2115.
[Wu 2013] Wu, X.; Zhang, C.; Orita, I.; Imanaka, T.; Fukui, T.; Xing, X.H. Thermostable alcohol dehydrogenase from Thermococcus kodakarensis KOD1 for enantioselective bioconversion of aromatic secondary alcohols (2013), Appl. Environ. Microbiol., 79, 2209-2217.
[Ying 2014] Ying, X.; Wang, Y.; Xiong, B.; Wu, T.; Xie, L.; Yu, M.; Wang, Z. Characterization of an allylic/benzyl alcohol dehydrogenase from Yokenella sp. strain WZY002, an organism potentially useful for the synthesis of alpha,beta-unsaturated alcohols from allylic aldehydes and ketones (2014), Appl. Environ. Microbiol., 80, 2399-2409.
[Kirmair 2015] Kirmair, L.; Seiler, D.L.; Skerra, A. Stability engineering of the Geobacillus stearothermophilus alcohol dehydrogenase and application for the synthesis of a polyamide 12 precursor (2015), Appl. Microbiol. Biotechnol., 99, 10501-10513.
[Liang 2014] Liang, J.J.; Zhang, M.L.; Ding, M.; Mai, Z.M.; Wu, S.X.; Du, Y.; Feng, J.X. Alcohol dehydrogenases from Kluyveromyces marxianus: heterologous expression in Escherichia coli and biochemical characterization (2014), BMC Biotechnol., 14, 45.
[Meadows 2014] Meadows, C.W.; Tsang, J.E.; Klinman, J.P. Picosecond-resolved fluorescence studies of substrate and cofactor-binding domain mutants in a thermophilic alcohol dehydrogenase uncover an extended network of communication (2014), J. Am. Chem. Soc., 136, 14821-14833.
[Nagel 2013] Nagel, Z.D.; Cun, S.; Klinman, J.P. Identification of a long-range protein network that modulates active site dynamics in extremophilic alcohol dehydrogenases (2013), J. Biol. Chem., 288, 14087-14097.
[Takeda 2014] Takeda, M.; Anamizu, S.; Motomatsu, S.; Chen, X.; Thapa Chhetri, R. Identification and characterization of a mycobacterial NAD+-dependent alcohol dehydrogenase with superior reduction of diacetyl to (S)-acetoin (2014), Biosci. Biotechnol. Biochem., 78, 1879-1886.
[Wang 2017] Wang, H.; Xiao, D.; Zhou, C.; Wang, L.; Wu, L.; Lu, Y.; Xiang, Q.; Zhao, K.; Li, X.; Ma, M. YLL056C from Saccharomyces cerevisiae encodes a novel protein with aldehyde reductase activity (2017), Appl. Microbiol. Biotechnol., 101, 4507-4520.
[Ashraf 2017a] Ashraf, R.; Rashid, N.; Kanai, T.; Imanaka, T.; Akhtar, M. Pcal_1311, an alcohol dehydrogenase homologue from Pyrobaculum calidifontis, displays NADH-dependent high aldehyde reductase activity (2017), Extremophiles, 21, 1101-1110.
[Tsuji 2016b] Tsuji, K.; Yoon, K.S.; Ogo, S. Biochemical characterization of a bifunctional acetaldehyde-alcohol dehydrogenase purified from a facultative anaerobic bacterium Citrobacter sp. S-77 (2016), J. Biosci. Bioeng., 121, 253-258 .
[Abdallah 2018] Abdallah, W.; Solanki, K.; Banta, S. Insertion of a calcium-responsive beta-roll domain into a thermostable alcohol dehydrogenase enables tunable control over cofactor selectivity (2018), ACS Catal., 8, 1602-1613 .
[Beer 2018] Beer, B.; Pick, A.; Doering, M.; Lommes, P.; Sieber, V. Substrate scope of a dehydrogenase from Sphingomonas species A1 and its potential application in the synthesis of rare sugars and sugar derivatives (2018), Microb. Biotechnol., 11, 747-758 .
[Solanki 2017] Solanki, K.; Abdallah, W.; Banta, S. Engineering the cofactor specificity of an alcohol dehydrogenase via single mutations or insertions distal to the 2'-phosphate group of NADP(H) (2017), Protein Eng. Des. Sel., 30, 373-380 .
[Huang 2018] Huang, L.; Sayoga, G.; Hollmann, F.; Kara, S. Horse liver alcohol dehydrogenase-catalyzed oxidative lactamization of amino alcohols (2018), ACS Catal., 8, 8680-8684 .
[Dumont 2018] Dumont, S.; Bykova, N.V.; Khaou, A.; Besserour, Y.; Dorval, M.; Rivoal, J. Arabidopsis thaliana alcohol dehydrogenase is differently affected by several redox modifications (2018), PLoS ONE, 13, e0204530 .
[Ashraf 2017b] Ashraf, R.; Rashid, N.; Basheer, S.; Aziz, I.; Akhtar, M. Glutathione-dependent formaldehyde dehydrogenase homolog from Bacillus subtilis strain R5 is a propanol-preferring alcohol dehydrogenase (2017), Biochemistry, 82, 13-23 .
[Guo 2019] Guo, X.; Feng, Y.; Wang, X.; Liu, Y.; Liu, W.; Li, Q.; Wang, J.; Xue, S.; Zhao, Z.K. Characterization of the substrate scope of an alcohol dehydrogenase commonly used as methanol dehydrogenase (2019), Bioorg. Med. Chem. Lett., 29, 1446-1449 .
[Ouyang 2021] Ouyang, Y.; Li, Q.; Kuang, X.; Wang, H.; Wu, J.; Ayepa, E.; Chen, H.; Abrha, G.; Zhang, Z.; Li, X.; Ma, M. YMR152W from Saccharomyces cerevisiae encoding a novel aldehyde reductase for detoxification of aldehydes derived from lignocellulosic biomass (2021), J. Biosci. Bioeng., 131, 39-46 .
[Liu 2009] Liu, X.; Dong, Y.; Zhang, J.; Zhang, A.; Wang, L.; Feng, L. Two novel metal-independent long-chain alkyl alcohol dehydrogenases from Geobacillus thermodenitrificans NG80-2 (2009), Microbiology, 155, 2078-2085 .